EC 1.14.14.156: tryptophan N-monooxygenase

Other names: CYP79B1; CYP79B2; CYP79B3; tryptophan N-hydroxylase
Class: Oxidoreductases (EC 1.-.-.-) > Acting on paired donors, with incorporation or reduction of molecular oxygen. The oxygen incorporated need not be derived from O2 (EC 1.14.-.-) > With reduced flavin or flavoprotein as one donor, and incorporation of one atom of oxygen (EC 1.14.14.-)
Reaction catalysed:
- L-tryptophan + 2 reduced [NADPH--hemoprotein reductase] + 2 O2 = (E)-(indol-3-yl)acetaldehyde oxime + 2 oxidized [NADPH--hemoprotein reductase] + CO2 + 3 H2O + 2 H(+)
Rhea reactions: L-tryptophan + 2 reduced [NADPH--hemoprotein reductase] + 2 O2 = (E)-(indol-3-yl)acetaldehyde oxime + 2 oxidized [NADPH--hemoprotein reductase] + CO2 + 3 H2O + 2 H(+) (RHEA:33279)
Comments:
- A cytochrome P450 (heme-thiolate) protein from the plant Arabidopsis thaliana.
- This enzyme catalyzes two successive N-hydroxylations of L-tryptophan, the first steps in the biosynthesis of both auxin and the indole alkaloid phytoalexin camalexin.
- The product of the two hydroxylations, N,N-dihydroxy-L-tryptophan, is extremely labile and dehydrates spontaneously.
- The dehydrated product is then subject to a decarboxylation that produces an oxime.
- It is still not known whether the decarboxylation is spontaneous or catalyzed by the enzyme.
- Formerly EC 1.14.13.125 and EC 1.14.13.n2.
Cofactors recorded on its proteins: heme (3)

Swiss-Prot proteins (3 in 2 organisms):
- Arabidopsis thaliana (Mouse-ear cress): CYP79B2 (O81346), CYP79B3 (Q501D8)
- Prunus mume (Japanese apricot) (Armeniaca mume): CYP79A68 (A0A068Q605)
